Vigabatrin (part 2 of 2)
Drosophila melanogaster, Comparative Toxicogenomics Database, MeSH D020888

- [Pentylenetetrazole co-treated with Vigabatrin] affects the expression of MRPL2 mRNA (PMID 21503142)
- [Pentylenetetrazole co-treated with Vigabatrin] affects the expression of MRPL27 mRNA (PMID 21503142)
- [Pentylenetetrazole co-treated with Vigabatrin] affects the expression of MRPL42 mRNA (PMID 21503142)
- [Pentylenetetrazole co-treated with Vigabatrin] affects the expression of MRPS18B mRNA (PMID 21503142)
- [Pentylenetetrazole co-treated with Vigabatrin] affects the expression of MRPS7 mRNA (PMID 21503142)
- [Pentylenetetrazole co-treated with Vigabatrin] affects the expression of MSBP mRNA (PMID 21503142)
- [Pentylenetetrazole co-treated with Vigabatrin] affects the expression of MSL-3 mRNA (PMID 21503142)
- [Pentylenetetrazole co-treated with Vigabatrin] affects the expression of MSR-110 mRNA (PMID 21503142)
- [Pentylenetetrazole co-treated with Vigabatrin] affects the expression of NAP1 mRNA (PMID 21503142)
- [Pentylenetetrazole co-treated with Vigabatrin] affects the expression of NEC mRNA (PMID 21503142)
- [Pentylenetetrazole co-treated with Vigabatrin] affects the expression of NIMB2 mRNA (PMID 21503142)
- [Pentylenetetrazole co-treated with Vigabatrin] affects the expression of NINAC mRNA (PMID 21503142)
- [Pentylenetetrazole co-treated with Vigabatrin] affects the expression of NINAE mRNA (PMID 21503142)
- [Pentylenetetrazole co-treated with Vigabatrin] affects the expression of NITFHIT mRNA (PMID 21503142)
- [Pentylenetetrazole co-treated with Vigabatrin] affects the expression of NMDA1 mRNA (PMID 21503142)
- [Pentylenetetrazole co-treated with Vigabatrin] affects the expression of NOT1 mRNA (PMID 21503142)
- [Pentylenetetrazole co-treated with Vigabatrin] affects the expression of NPC2A mRNA (PMID 21503142)
- [Pentylenetetrazole co-treated with Vigabatrin] affects the expression of NPC2B mRNA (PMID 21503142)
- [Pentylenetetrazole co-treated with Vigabatrin] affects the expression of NPC2H mRNA (PMID 21503142)
- [Pentylenetetrazole co-treated with Vigabatrin] affects the expression of NRV2 mRNA (PMID 21503142)
- [Pentylenetetrazole co-treated with Vigabatrin] affects the expression of NUP214 mRNA (PMID 21503142)
- [Pentylenetetrazole co-treated with Vigabatrin] affects the expression of NURF-38 mRNA (PMID 21503142)
- [Pentylenetetrazole co-treated with Vigabatrin] affects the expression of OBP44A mRNA (PMID 21503142)
- [Pentylenetetrazole co-treated with Vigabatrin] affects the expression of OBP56D mRNA (PMID 21503142)
- [Pentylenetetrazole co-treated with Vigabatrin] affects the expression of OBP57A mRNA (PMID 21503142)
- [Pentylenetetrazole co-treated with Vigabatrin] affects the expression of OBP57C mRNA (PMID 21503142)
- [Pentylenetetrazole co-treated with Vigabatrin] affects the expression of OBP8A mRNA (PMID 21503142)
- [Pentylenetetrazole co-treated with Vigabatrin] affects the expression of OBP99C mRNA (PMID 21503142)
- [Pentylenetetrazole co-treated with Vigabatrin] affects the expression of OBP99D mRNA (PMID 21503142)
- [Pentylenetetrazole co-treated with Vigabatrin] affects the expression of OCN mRNA (PMID 21503142)
- [Pentylenetetrazole co-treated with Vigabatrin] affects the expression of ODA mRNA (PMID 21503142)
- [Pentylenetetrazole co-treated with Vigabatrin] affects the expression of OSEG5 mRNA (PMID 21503142)
- [Pentylenetetrazole co-treated with Vigabatrin] affects the expression of OST48 mRNA (PMID 21503142)
- [Pentylenetetrazole co-treated with Vigabatrin] affects the expression of PAICS mRNA (PMID 21503142)
- [Pentylenetetrazole co-treated with Vigabatrin] affects the expression of PARP1 mRNA (PMID 21503142)
- [Pentylenetetrazole co-treated with Vigabatrin] affects the expression of PATJ mRNA (PMID 21503142)
- [Pentylenetetrazole co-treated with Vigabatrin] affects the expression of PDE9 mRNA (PMID 21503142)
- [Pentylenetetrazole co-treated with Vigabatrin] affects the expression of PDK mRNA (PMID 21503142)
- [Pentylenetetrazole co-treated with Vigabatrin] affects the expression of PDK1 mRNA (PMID 21503142)
- [Pentylenetetrazole co-treated with Vigabatrin] affects the expression of PDP mRNA (PMID 21503142)
- [Pentylenetetrazole co-treated with Vigabatrin] affects the expression of PEB mRNA (PMID 21503142)
- [Pentylenetetrazole co-treated with Vigabatrin] affects the expression of PENG mRNA (PMID 21503142)
- [Pentylenetetrazole co-treated with Vigabatrin] affects the expression of PEPCK1 mRNA (PMID 21503142)
- [Pentylenetetrazole co-treated with Vigabatrin] affects the expression of PGAM5 mRNA (PMID 21503142)
- [Pentylenetetrazole co-treated with Vigabatrin] affects the expression of PGANT1 mRNA (PMID 21503142)
- [Pentylenetetrazole co-treated with Vigabatrin] affects the expression of PGLYM78 mRNA (PMID 21503142)
- [Pentylenetetrazole co-treated with Vigabatrin] affects the expression of PH4ALPHANE1 mRNA (PMID 21503142)
- [Pentylenetetrazole co-treated with Vigabatrin] affects the expression of PINS mRNA (PMID 21503142)
- [Pentylenetetrazole co-treated with Vigabatrin] affects the expression of PINTA mRNA (PMID 21503142)
- [Pentylenetetrazole co-treated with Vigabatrin] affects the expression of PIRK mRNA (PMID 21503142)
- [Pentylenetetrazole co-treated with Vigabatrin] affects the expression of PITSLRE mRNA (PMID 21503142)
- [Pentylenetetrazole co-treated with Vigabatrin] affects the expression of PIX mRNA (PMID 21503142)
- [Pentylenetetrazole co-treated with Vigabatrin] affects the expression of PPL mRNA (PMID 21503142)
- [Pentylenetetrazole co-treated with Vigabatrin] affects the expression of PPN mRNA (PMID 21503142)
- [Pentylenetetrazole co-treated with Vigabatrin] affects the expression of PRDX3 mRNA (PMID 21503142)
- [Pentylenetetrazole co-treated with Vigabatrin] affects the expression of PROM mRNA (PMID 21503142)
- [Pentylenetetrazole co-treated with Vigabatrin] affects the expression of PROSALPHA1 mRNA (PMID 21503142)
- [Pentylenetetrazole co-treated with Vigabatrin] affects the expression of PROSBETA3 mRNA (PMID 21503142)
- [Pentylenetetrazole co-treated with Vigabatrin] affects the expression of PROSBETA4R2 mRNA (PMID 21503142)
- [Pentylenetetrazole co-treated with Vigabatrin] affects the expression of PROSBETA5 mRNA (PMID 21503142)
- [Pentylenetetrazole co-treated with Vigabatrin] affects the expression of PROSBETA6 mRNA (PMID 21503142)
- [Pentylenetetrazole co-treated with Vigabatrin] affects the expression of PROSBETA7 mRNA (PMID 21503142)
- [Pentylenetetrazole co-treated with Vigabatrin] affects the expression of PRX2 mRNA (PMID 21503142)
- [Pentylenetetrazole co-treated with Vigabatrin] affects the expression of PST mRNA (PMID 21503142)
- [Pentylenetetrazole co-treated with Vigabatrin] affects the expression of PTEN mRNA (PMID 21503142)
- [Pentylenetetrazole co-treated with Vigabatrin] affects the expression of PUG mRNA (PMID 21503142)
- [Pentylenetetrazole co-treated with Vigabatrin] affects the expression of PXB mRNA (PMID 21503142)
- [Pentylenetetrazole co-treated with Vigabatrin] affects the expression of PYGO mRNA (PMID 21503142)
- [Pentylenetetrazole co-treated with Vigabatrin] affects the expression of PYX mRNA (PMID 21503142)
- [Pentylenetetrazole co-treated with Vigabatrin] affects the expression of QM mRNA (PMID 21503142)
- [Pentylenetetrazole co-treated with Vigabatrin] affects the expression of QPCT mRNA (PMID 21503142)
- [Pentylenetetrazole co-treated with Vigabatrin] affects the expression of RAB2 mRNA (PMID 21503142)
- [Pentylenetetrazole co-treated with Vigabatrin] affects the expression of RAB8 mRNA (PMID 21503142)
- [Pentylenetetrazole co-treated with Vigabatrin] affects the expression of RAC1 mRNA (PMID 21503142)
- [Pentylenetetrazole co-treated with Vigabatrin] affects the expression of RAN mRNA (PMID 21503142)
- [Pentylenetetrazole co-treated with Vigabatrin] affects the expression of RANBP16 mRNA (PMID 21503142)
- [Pentylenetetrazole co-treated with Vigabatrin] affects the expression of RAS64B mRNA (PMID 21503142)
- [Pentylenetetrazole co-treated with Vigabatrin] affects the expression of RBP2 mRNA (PMID 21503142)
- [Pentylenetetrazole co-treated with Vigabatrin] affects the expression of RCD5 mRNA (PMID 21503142)
- [Pentylenetetrazole co-treated with Vigabatrin] affects the expression of REF1 mRNA (PMID 21503142)
- [Pentylenetetrazole co-treated with Vigabatrin] affects the expression of REG mRNA (PMID 21503142)
- [Pentylenetetrazole co-treated with Vigabatrin] affects the expression of REGUCALCIN mRNA (PMID 21503142)
- [Pentylenetetrazole co-treated with Vigabatrin] affects the expression of RETM mRNA (PMID 21503142)
- [Pentylenetetrazole co-treated with Vigabatrin] affects the expression of REV1 mRNA (PMID 21503142)
- [Pentylenetetrazole co-treated with Vigabatrin] affects the expression of RGR mRNA (PMID 21503142)
- [Pentylenetetrazole co-treated with Vigabatrin] affects the expression of RH3 mRNA (PMID 21503142)
- [Pentylenetetrazole co-treated with Vigabatrin] affects the expression of RH4 mRNA (PMID 21503142)
- [Pentylenetetrazole co-treated with Vigabatrin] affects the expression of RHEB mRNA (PMID 21503142)
- [Pentylenetetrazole co-treated with Vigabatrin] affects the expression of RIG mRNA (PMID 21503142)
- [Pentylenetetrazole co-treated with Vigabatrin] affects the expression of ROST mRNA (PMID 21503142)
- [Pentylenetetrazole co-treated with Vigabatrin] affects the expression of RPL10 mRNA (PMID 21503142)
- [Pentylenetetrazole co-treated with Vigabatrin] affects the expression of RPL10AB mRNA (PMID 21503142)
- [Pentylenetetrazole co-treated with Vigabatrin] affects the expression of RPL12 mRNA (PMID 21503142)
- [Pentylenetetrazole co-treated with Vigabatrin] affects the expression of RPL13 mRNA (PMID 21503142)
- [Pentylenetetrazole co-treated with Vigabatrin] affects the expression of RPL21 mRNA (PMID 21503142)
- [Pentylenetetrazole co-treated with Vigabatrin] affects the expression of RPL22 mRNA (PMID 21503142)
- [Pentylenetetrazole co-treated with Vigabatrin] affects the expression of RPL23 mRNA (PMID 21503142)
- [Pentylenetetrazole co-treated with Vigabatrin] affects the expression of RPL24 mRNA (PMID 21503142)
- [Pentylenetetrazole co-treated with Vigabatrin] affects the expression of RPL26 mRNA (PMID 21503142)
- [Pentylenetetrazole co-treated with Vigabatrin] affects the expression of RPL27 mRNA (PMID 21503142)
- [Pentylenetetrazole co-treated with Vigabatrin] affects the expression of RPL27A mRNA (PMID 21503142)
- [Pentylenetetrazole co-treated with Vigabatrin] affects the expression of RPL30 mRNA (PMID 21503142)
- [Pentylenetetrazole co-treated with Vigabatrin] affects the expression of RPL31 mRNA (PMID 21503142)
- [Pentylenetetrazole co-treated with Vigabatrin] affects the expression of RPL32 mRNA (PMID 21503142)
- [Pentylenetetrazole co-treated with Vigabatrin] affects the expression of RPL35A mRNA (PMID 21503142)
- [Pentylenetetrazole co-treated with Vigabatrin] affects the expression of RPL37A mRNA (PMID 21503142)
- [Pentylenetetrazole co-treated with Vigabatrin] affects the expression of RPL38 mRNA (PMID 21503142)
- [Pentylenetetrazole co-treated with Vigabatrin] affects the expression of RPL39 mRNA (PMID 21503142)
- [Pentylenetetrazole co-treated with Vigabatrin] affects the expression of RPL40 mRNA (PMID 21503142)
- [Pentylenetetrazole co-treated with Vigabatrin] affects the expression of RPL5 mRNA (PMID 21503142)
- [Pentylenetetrazole co-treated with Vigabatrin] affects the expression of RPL6 mRNA (PMID 21503142)
- [Pentylenetetrazole co-treated with Vigabatrin] affects the expression of RPN12R mRNA (PMID 21503142)
- [Pentylenetetrazole co-treated with Vigabatrin] affects the expression of RPS10B mRNA (PMID 21503142)
- [Pentylenetetrazole co-treated with Vigabatrin] affects the expression of RPS13 mRNA (PMID 21503142)
- [Pentylenetetrazole co-treated with Vigabatrin] affects the expression of RPS14A mRNA (PMID 21503142)
- [Pentylenetetrazole co-treated with Vigabatrin] affects the expression of RPS14B mRNA (PMID 21503142)
- [Pentylenetetrazole co-treated with Vigabatrin] affects the expression of RPS15AA mRNA (PMID 21503142)
- [Pentylenetetrazole co-treated with Vigabatrin] affects the expression of RPS23 mRNA (PMID 21503142)
- [Pentylenetetrazole co-treated with Vigabatrin] affects the expression of RPS26 mRNA (PMID 21503142)
- [Pentylenetetrazole co-treated with Vigabatrin] affects the expression of RPS28B mRNA (PMID 21503142)
- [Pentylenetetrazole co-treated with Vigabatrin] affects the expression of RPS29 mRNA (PMID 21503142)
- [Pentylenetetrazole co-treated with Vigabatrin] affects the expression of RPS3 mRNA (PMID 21503142)
- [Pentylenetetrazole co-treated with Vigabatrin] affects the expression of RPS30 mRNA (PMID 21503142)
- [Pentylenetetrazole co-treated with Vigabatrin] affects the expression of RPS3A mRNA (PMID 21503142)
- [Pentylenetetrazole co-treated with Vigabatrin] affects the expression of RPS5A mRNA (PMID 21503142)
- [Pentylenetetrazole co-treated with Vigabatrin] affects the expression of RPS7 mRNA (PMID 21503142)
- [Pentylenetetrazole co-treated with Vigabatrin] affects the expression of RPS8 mRNA (PMID 21503142)
- [Pentylenetetrazole co-treated with Vigabatrin] affects the expression of RPT2 mRNA (PMID 21503142)
- [Pentylenetetrazole co-treated with Vigabatrin] affects the expression of RPT5 mRNA (PMID 21503142)
- [Pentylenetetrazole co-treated with Vigabatrin] affects the expression of RRP45 mRNA (PMID 21503142)
- [Pentylenetetrazole co-treated with Vigabatrin] affects the expression of RSD mRNA (PMID 21503142)
- [Pentylenetetrazole co-treated with Vigabatrin] affects the expression of S6KL mRNA (PMID 21503142)
- [Pentylenetetrazole co-treated with Vigabatrin] affects the expression of SALS mRNA (PMID 21503142)
- [Pentylenetetrazole co-treated with Vigabatrin] affects the expression of SANTA-MARIA mRNA (PMID 21503142)
- [Pentylenetetrazole co-treated with Vigabatrin] affects the expression of SAP-R mRNA (PMID 21503142)
- [Pentylenetetrazole co-treated with Vigabatrin] affects the expression of SARA mRNA (PMID 21503142)
- [Pentylenetetrazole co-treated with Vigabatrin] affects the expression of SC2 mRNA (PMID 21503142)
- [Pentylenetetrazole co-treated with Vigabatrin] affects the expression of SCM mRNA (PMID 21503142)
- [Pentylenetetrazole co-treated with Vigabatrin] affects the expression of SCSALPHA1 mRNA (PMID 21503142)
- [Pentylenetetrazole co-treated with Vigabatrin] affects the expression of SCSBETAA mRNA (PMID 21503142)
- [Pentylenetetrazole co-treated with Vigabatrin] affects the expression of SEC15 mRNA (PMID 21503142)
- [Pentylenetetrazole co-treated with Vigabatrin] affects the expression of SEC31 mRNA (PMID 21503142)
- [Pentylenetetrazole co-treated with Vigabatrin] affects the expression of SEC6 mRNA (PMID 21503142)
- [Pentylenetetrazole co-treated with Vigabatrin] affects the expression of SEC61BETA mRNA (PMID 21503142)
- [Pentylenetetrazole co-treated with Vigabatrin] affects the expression of SELG mRNA (PMID 21503142)
- [Pentylenetetrazole co-treated with Vigabatrin] affects the expression of SERCA mRNA (PMID 21503142)
- [Pentylenetetrazole co-treated with Vigabatrin] affects the expression of SHG mRNA (PMID 21503142)
- [Pentylenetetrazole co-treated with Vigabatrin] affects the expression of SHRB mRNA (PMID 21503142)
- [Pentylenetetrazole co-treated with Vigabatrin] affects the expression of SIP2 mRNA (PMID 21503142)
- [Pentylenetetrazole co-treated with Vigabatrin] affects the expression of SMB mRNA (PMID 21503142)
- [Pentylenetetrazole co-treated with Vigabatrin] affects the expression of SMP-30 mRNA (PMID 21503142)
- [Pentylenetetrazole co-treated with Vigabatrin] affects the expression of SMSR mRNA (PMID 21503142)
- [Pentylenetetrazole co-treated with Vigabatrin] affects the expression of SNP mRNA (PMID 21503142)
- [Pentylenetetrazole co-treated with Vigabatrin] affects the expression of SNS mRNA (PMID 21503142)
- [Pentylenetetrazole co-treated with Vigabatrin] affects the expression of SOBP mRNA (PMID 21503142)
- [Pentylenetetrazole co-treated with Vigabatrin] affects the expression of SOD1 mRNA (PMID 21503142)
- [Pentylenetetrazole co-treated with Vigabatrin] affects the expression of SOD2 mRNA (PMID 21503142)
- [Pentylenetetrazole co-treated with Vigabatrin] affects the expression of SODH1 mRNA (PMID 21503142)
- [Pentylenetetrazole co-treated with Vigabatrin] affects the expression of SODH2 mRNA (PMID 21503142)
- [Pentylenetetrazole co-treated with Vigabatrin] affects the expression of SPE mRNA (PMID 21503142)
- [Pentylenetetrazole co-treated with Vigabatrin] affects the expression of SPN27A mRNA (PMID 21503142)
- [Pentylenetetrazole co-treated with Vigabatrin] affects the expression of SPN38F mRNA (PMID 21503142)
- [Pentylenetetrazole co-treated with Vigabatrin] affects the expression of SPN42DA mRNA (PMID 21503142)
- [Pentylenetetrazole co-treated with Vigabatrin] affects the expression of SPN42DD mRNA (PMID 21503142)
- [Pentylenetetrazole co-treated with Vigabatrin] affects the expression of SPN43AB mRNA (PMID 21503142)
- [Pentylenetetrazole co-treated with Vigabatrin] affects the expression of SPN47C mRNA (PMID 21503142)
- [Pentylenetetrazole co-treated with Vigabatrin] affects the expression of SQZ mRNA (PMID 21503142)
- [Pentylenetetrazole co-treated with Vigabatrin] affects the expression of SRD mRNA (PMID 21503142)
- [Pentylenetetrazole co-treated with Vigabatrin] affects the expression of SREBP mRNA (PMID 21503142)
- [Pentylenetetrazole co-treated with Vigabatrin] affects the expression of SRP54 mRNA (PMID 21503142)
- [Pentylenetetrazole co-treated with Vigabatrin] affects the expression of SRP54K mRNA (PMID 21503142)
- [Pentylenetetrazole co-treated with Vigabatrin] affects the expression of SRPK mRNA (PMID 21503142)
- [Pentylenetetrazole co-treated with Vigabatrin] affects the expression of SRPK79D mRNA (PMID 21503142)
- [Pentylenetetrazole co-treated with Vigabatrin] affects the expression of SSL mRNA (PMID 21503142)
- [Pentylenetetrazole co-treated with Vigabatrin] affects the expression of STAT92E mRNA (PMID 21503142)
- [Pentylenetetrazole co-treated with Vigabatrin] affects the expression of STIM mRNA (PMID 21503142)
- [Pentylenetetrazole co-treated with Vigabatrin] affects the expression of STUB1 mRNA (PMID 21503142)
- [Pentylenetetrazole co-treated with Vigabatrin] affects the expression of SU(VAR)3-7 mRNA (PMID 21503142)
- [Pentylenetetrazole co-treated with Vigabatrin] affects the expression of SV mRNA (PMID 21503142)
- [Pentylenetetrazole co-treated with Vigabatrin] affects the expression of SXE2 mRNA (PMID 21503142)
- [Pentylenetetrazole co-treated with Vigabatrin] affects the expression of SYX17 mRNA (PMID 21503142)
- [Pentylenetetrazole co-treated with Vigabatrin] affects the expression of TAL mRNA (PMID 21503142)
- [Pentylenetetrazole co-treated with Vigabatrin] affects the expression of TCTP mRNA (PMID 21503142)
- [Pentylenetetrazole co-treated with Vigabatrin] affects the expression of TEP2 mRNA (PMID 21503142)
- [Pentylenetetrazole co-treated with Vigabatrin] affects the expression of TFIIA-L mRNA (PMID 21503142)
- [Pentylenetetrazole co-treated with Vigabatrin] affects the expression of THOR mRNA (PMID 21503142)
- [Pentylenetetrazole co-treated with Vigabatrin] affects the expression of TIM17A2 mRNA (PMID 21503142)
- [Pentylenetetrazole co-treated with Vigabatrin] affects the expression of TIMP mRNA (PMID 21503142)
- [Pentylenetetrazole co-treated with Vigabatrin] affects the expression of TIP60 mRNA (PMID 21503142)
- [Pentylenetetrazole co-treated with Vigabatrin] affects the expression of TRET1-1 mRNA (PMID 21503142)
- [Pentylenetetrazole co-treated with Vigabatrin] affects the expression of TRUS mRNA (PMID 21503142)
- [Pentylenetetrazole co-treated with Vigabatrin] affects the expression of TRXT mRNA (PMID 21503142)
- [Pentylenetetrazole co-treated with Vigabatrin] affects the expression of TSP3A mRNA (PMID 21503142)
- [Pentylenetetrazole co-treated with Vigabatrin] affects the expression of TSP42EA mRNA (PMID 21503142)
- [Pentylenetetrazole co-treated with Vigabatrin] affects the expression of TSP42EG mRNA (PMID 21503142)
- [Pentylenetetrazole co-treated with Vigabatrin] affects the expression of TSP42EP mRNA (PMID 21503142)
- [Pentylenetetrazole co-treated with Vigabatrin] affects the expression of TSPAN31 mRNA (PMID 21503142)
- [Pentylenetetrazole co-treated with Vigabatrin] affects the expression of TWDLE mRNA (PMID 21503142)
- [Pentylenetetrazole co-treated with Vigabatrin] affects the expression of UBA2 mRNA (PMID 21503142)
- [Pentylenetetrazole co-treated with Vigabatrin] affects the expression of UBE3A mRNA (PMID 21503142)
- [Pentylenetetrazole co-treated with Vigabatrin] affects the expression of UBI-P63E mRNA (PMID 21503142)
- [Pentylenetetrazole co-treated with Vigabatrin] affects the expression of UGALT mRNA (PMID 21503142)
- [Pentylenetetrazole co-treated with Vigabatrin] affects the expression of UGGT mRNA (PMID 21503142)
- [Pentylenetetrazole co-treated with Vigabatrin] affects the expression of UGP mRNA (PMID 21503142)
- [Pentylenetetrazole co-treated with Vigabatrin] affects the expression of UGT302C1 mRNA (PMID 21503142)
- [Pentylenetetrazole co-treated with Vigabatrin] affects the expression of UGT35B1 mRNA (PMID 21503142)
- [Pentylenetetrazole co-treated with Vigabatrin] affects the expression of UNC-13-4A mRNA (PMID 21503142)
- [Pentylenetetrazole co-treated with Vigabatrin] affects the expression of UP mRNA (PMID 21503142)
- [Pentylenetetrazole co-treated with Vigabatrin] affects the expression of VHA100-2 mRNA (PMID 21503142)
- [Pentylenetetrazole co-treated with Vigabatrin] affects the expression of VHA36-1 mRNA (PMID 21503142)
- [Pentylenetetrazole co-treated with Vigabatrin] affects the expression of VHA55 mRNA (PMID 21503142)
- [Pentylenetetrazole co-treated with Vigabatrin] affects the expression of VHAPPA1-1 mRNA (PMID 21503142)
- [Pentylenetetrazole co-treated with Vigabatrin] affects the expression of VIR-1 mRNA (PMID 21503142)
- [Pentylenetetrazole co-treated with Vigabatrin] affects the expression of VPS36 mRNA (PMID 21503142)
- [Pentylenetetrazole co-treated with Vigabatrin] affects the expression of WAL mRNA (PMID 21503142)
- [Pentylenetetrazole co-treated with Vigabatrin] affects the expression of WOL mRNA (PMID 21503142)
- [Pentylenetetrazole co-treated with Vigabatrin] affects the expression of WRD mRNA (PMID 21503142)
- [Pentylenetetrazole co-treated with Vigabatrin] affects the expression of WSCK mRNA (PMID 21503142)
- [Pentylenetetrazole co-treated with Vigabatrin] affects the expression of XRP1 mRNA (PMID 21503142)
- [Pentylenetetrazole co-treated with Vigabatrin] affects the expression of YATA mRNA (PMID 21503142)
- [Pentylenetetrazole co-treated with Vigabatrin] affects the expression of YELLOW-D2 mRNA (PMID 21503142)
- [Pentylenetetrazole co-treated with Vigabatrin] affects the expression of YELLOW-H mRNA (PMID 21503142)
- [Pentylenetetrazole co-treated with Vigabatrin] affects the expression of ZN72D mRNA (PMID 21503142)
